Pathway: protoporphyrin-IX biosynthesis
Organism: Halalkalibacterium halodurans (strain ATCC BAA-125 / DSM 18197 / FERM 7344 / JCM 9153 / C-125) (Bacillus halodurans)

Class: Porphyrin-containing compound metabolism

Sub-pathway: 5-aminolevulinate from L-glutamyl-tRNA(Glu)
Step 1 of 2: Glutamyl-tRNA reductase, gene hemA (BH3048), UniProt Q9K8F8, EC 1.2.1.70
  (S)-4-amino-5-oxopentanoate + tRNA(Glu) + NADP(+) = L-glutamyl-tRNA(Glu) + NADPH + H(+) [RHEA:12344]
  Evidence for the pathway: by sequence model
Step 2 of 2: Glutamate-1-semialdehyde 2,1-aminomutase 1, gene hemL1 (BH0943), UniProt Q9KEB0, EC 5.4.3.8
  (S)-4-amino-5-oxopentanoate = 5-aminolevulinate [RHEA:14265]
  Cofactors: pyridoxal 5'-phosphate
  Location: Cytoplasm
  Evidence for the pathway: by sequence model
Step 2 of 2: Glutamate-1-semialdehyde 2,1-aminomutase 2, gene hemL2 (BH3043), UniProt Q9K8G3, EC 5.4.3.8
  (S)-4-amino-5-oxopentanoate = 5-aminolevulinate [RHEA:14265]
  Cofactors: pyridoxal 5'-phosphate
  Location: Cytoplasm
  Evidence for the pathway: by sequence model

Sub-pathway: coproporphyrinogen-III from 5-aminolevulinate
Step 1 of 4: Delta-aminolevulinic acid dehydratase, gene hemB (BH3044), UniProt Q9K8G2, EC 4.2.1.24
  2 5-aminolevulinate = porphobilinogen + 2 H2O + H(+) [RHEA:24064]
  Cofactors: Zn(2+)
  Function: Catalyzes an early step in the biosynthesis of tetrapyrroles. Binds two molecules of 5-aminolevulinate per subunit, each at a distinct site, and catalyzes their condensation to form porphobilinogen (By similarity).
Step 2 of 4: Porphobilinogen deaminase, gene hemC (BH3046), UniProt Q9K8G0, EC 2.5.1.61
  4 porphobilinogen + H2O = hydroxymethylbilane + 4 NH4(+) [RHEA:13185]
  Cofactors: dipyrromethane
Step 4 of 4: Uroporphyrinogen decarboxylase, gene hemE (BH1202), UniProt Q9KDL0, EC 4.1.1.37
  uroporphyrinogen III + 4 H(+) = coproporphyrinogen III + 4 CO2 [RHEA:19865]
  Location: Cytoplasm
  Evidence for the pathway: by sequence model
